Pathway figure: Proposed model of changes in epigenetic status before and after establishing hiONs from hiPSCs and epigenetic silencing by hyperglycemia in orexin neurons
Paper: Reactivation of hyperglycemia-induced hypocretin (HCRT) gene silencing by N-acetyl-d-mannosamine in the orexin neurons derived from human iPS cells. Koji Hayakawa, et al. Epigenetics. 2017;12(9):764-778. PMC5739098, F8
Text mining of the figure suggests these Homo sapiens genes: SIRT1, OGT, OGA, GNE, GC

Caption: Proposed model of changes in epigenetic status before and after establishing hiONs from hiPSCs and epigenetic silencing by hyperglycemia in orexin neurons. (A) Epigenetic status in HCRT expressing and non-expressing cells on HCRT gene locus. (B) Hexosamine biosynthetic pathway (HBP) and sialic acid synthetic pathway. Some glucose is metabolized by the HBP into UDP-GlcNAc, ManNAc, and sialic acid. UDP-GlcNAc is used to modify O-GlcNAc in cells, while sialic acid is essential for extracellular bioactivity. ManNAc is an intermediate of UDP-GlcNAc and is a precursor of sialic acid. ManNFAc, a potent ManNAc derivative, enters the sialic acid biosynthetic pathway, while 5S-ManNAc, another potent derivative, does not.
